chaperones modulate interferon signaling pathway

Organism: Homo sapiens
Source: BioCarta (as imported by the Pathway Interaction Database) tidpathway

Outcomes:
- protein ubiquitination: activated by: IKKs
- protein ubiquitination: inhibitors (-): TID1 (DNAJA3)
- apoptosis: activated by: TID1/HSP70
- apoptosis: inhibitors (-): TIP1/VELI1/TAX/TRX

Steps (the source gives no order; links and order are inferred where one step's product is used by another):

Step 1.
Reaction: IFN-gamma (IFNG) + IFN-gamma R-alpha/IFN-gamma R-beta/JAK2/TID1/HSP70 → HSP70 (HSPA1A) + IFN-gamma/IFN-gamma R-alpha/IFN-gamma R-beta/JAK2/TID1
Where:
  IFN-gamma R-alpha/IFN-gamma R-beta/JAK2/TID1/HSP70 = complex of JAK2, HSP70 (HSPA1A), IFN-gamma R-beta (2460), TID1 (DNAJA3), IFN-gamma R-alpha (IFNGR1)
  IFN-gamma/IFN-gamma R-alpha/IFN-gamma R-beta/JAK2/TID1 = complex of IFN-gamma (IFNG), JAK2, IFN-gamma R-beta (2460), TID1 (DNAJA3), IFN-gamma R-alpha (IFNGR1)
Leads to: step 2

Step 2. Complex assembly
Reaction: IFN-gamma/IFN-gamma R-alpha/IFN-gamma R-beta/JAK2/TID1 → IFN-gamma/IFN-gamma R-alpha/IFN-gamma R-beta/JAK2 + TID1 (DNAJA3)
Where:
  IFN-gamma/IFN-gamma R-alpha/IFN-gamma R-beta/JAK2 = complex of IFN-gamma (IFNG), JAK2, IFN-gamma R-beta (2460), IFN-gamma R-alpha (IFNGR1)
Leads to: step 4, step 5, step 6, protein ubiquitination

Step 3. Complex assembly
Reaction: TID1/HSP70 → HSP70 (HSPA1A) + TID1 (DNAJA3)
Where:
  TID1/HSP70 = complex of HSP70 (HSPA1A), TID1 (DNAJA3)
Leads to: step 4, step 5, step 6, protein ubiquitination

Step 4.
Reaction: p53 (TP53) → p53 (TP53) {active}
Enzyme or catalyst: TID1 (DNAJA3)

Step 5.
Reaction: RB (RB1) → RB (RB1) {active}
Enzyme or catalyst: TID1 (DNAJA3)

Step 6.
Reaction: WT1 → WT1 {active}
Enzyme or catalyst: TID1 (DNAJA3)

Members (16): 2460, CHUK, CNTN2, DNAJA3, HSPA1A, IFNG, IFNGR1, IKBKB, IKBKG, JAK2, LIN7A, RB1, TAX1BP3, TP53, USH1C, WT1